BRIP1: pathway-derived functional interactions
Reactome functional interaction network. Organism: Homo sapiens.

BRIP1 acts on [catalysis] TP53.
BRIP1 is acted on by [catalysis, same complex, shared input] BLM, RMI1, RMI2, TOP3A.
BRIP1 is acted on by [catalysis] CIAO1, CIAO2B, CIAO3, EME1, ERCC1, ERCC4, GEN1, MMS19, MUS81, RTEL1, SLX1A, SLX4, SPIDR.
BRIP1 is acted on by [expression control] CTCF, E2F1, EP300, MYC.
BRIP1 is functionally linked, without direction, to [same complex, same reaction, shared input] FIGNL1, FIRRM.
BRIP1 is functionally linked, without direction, to [same complex, shared input] ATM, ATR, ATRIP, BARD1, BRCA1, BRCA2, CHEK1, CLSPN, DNA2, EXO1, HUS1, KAT5, MRE11, NBN, PALB2, RAD1, RAD17, RAD50, RAD51, RAD51AP1, RAD51B, RAD51C, RAD51D, RAD52, RAD9A, RAD9B, RBBP8, RFC2, RFC3, RFC4, RFC5, RHNO1, RPA1, RPA2, RPA3, SEM1, TIMELESS, TIPIN, TOPBP1, WRN, XRCC2, XRCC3.
BRIP1 is functionally linked, without direction, to [shared input] NUBP1, NUBP2.